TCA cycle IV (2-oxoglutarate decarboxylase) in an organism that the file does not name
Subsystem of OptFlux repository model iCyj826, a genome-scale metabolic model of an organism that the file does not name. It holds 1 reaction and 1 gene.
The model file names no subsystems; reactions are grouped by the subsystem or pathway that their identifiers have in BiGG, VMH, KEGG or MetaCyc, so a group may be only a fragment of its pathway.

1. 2-Oxoglutarate carboxy-lyase (rxn00203), EC 4.1.1.71
   2-Oxoglutarate + H+ → CO2 + 4-Oxobutanoate  (cytosol)
   Genes: Cyan7822_5298